Causal activity model. Organism: Danio rerio.

1. activity of lrrtm4l1 [mutant phenotype: PMID 41456616]
   is causally upstream of or within territorial aggressive behavior [mutant phenotype: PMID 41456616]

2. activity of lrrtm4l1 [mutant phenotype: PMID 41456616]
   is causally upstream of or within social behavior [mutant phenotype: PMID 41456616]

Gene products: lrrtm4l1

Model: Social behavior enabled by lrrtm4l1 Drer